Caption: The biosynthetic pathway of scutellarein and baicalein from naringenin and pinocembrin respectively
Paper: Biochemical Characterization of a Flavone Synthase I from Daucus carota and its Application for Bioconversion of Flavanones to Flavones. Xiaomeng Zhang, et al. Appl Biochem Biotechnol. 2022 Oct 15 ;195(2):933-946. PMC9568992, F1
Pathway figure: Biochemical Characterization of a Flavone Synthase I from Daucus carota and its Application for Bioconversion of Flavanones to Flavones
